Transport reactions in Haemonchus contortus (part 9 of 17)
Subsystem of Haecon_GEMv05, a genome-scale metabolic model of Haemonchus contortus. It holds 3575 reactions and 234 genes.

1586. MAR07915
   10-formyl-THF-glu(5) [cytosol] => 10-formyl-THF-glu(5) [lysosome]

1587. MAR07917
   10-formyl-THF-glu(6) [mitochondria] => 10-formyl-THF-glu(6) [cytosol]

1588. MAR07918
   10-formyl-THF-glu(6) [cytosol] => 10-formyl-THF-glu(6) [lysosome]

1589. MAR07923
   10-formyl-THF-glu(7) [mitochondria] => 10-formyl-THF-glu(7) [cytosol]

1590. MAR07924
   10-formyl-THF-glu(7) [cytosol] => 10-formyl-THF-glu(7) [lysosome]

1591. MAR07995
   vitamin D2 [cytosol] <=> vitamin D2 [mitochondria]

1592. MAR07998
   25-hydroxyvitamin D2 [cytosol] <=> 25-hydroxyvitamin D2 [mitochondria]

1593. MAR08000
   (24R)-24,25-dihydroxycalciol [mitochondria] => (24R)-24,25-dihydroxycalciol [cytosol]

1594. MAR08007
   (24R)-24,25-dihydroxycalciol [cytosol] => (24R)-24,25-dihydroxycalciol [extracellular]

1595. MAR08001
   24R,25-dihyoxyvitamin D2 [mitochondria] => 24R,25-dihyoxyvitamin D2 [cytosol]

1596. MAR08002
   24R,25-dihyoxyvitamin D2 [cytosol] => 24R,25-dihyoxyvitamin D2 [extracellular]

1597. MAR08009
   calcidiol [cytosol] <=> calcidiol [mitochondria]

1598. MAR08089
   L-3-amino-isobutanoate [mitochondria] => L-3-amino-isobutanoate [cytosol]
   Genes: V3C99_008139

1599. MAR08090
   L-3-amino-isobutanoate [cytosol] => L-3-amino-isobutanoate [extracellular]

1600. 3-Amino-Isobutyrate Transport, Sodium Symport (MAR11571)
   L-3-amino-isobutanoate [extracellular] + 2 Na+ [extracellular] <=> L-3-amino-isobutanoate [cytosol] + 2 Na+ [cytosol]
   Evidence: PMID 21501141, 15058382, 18195088

1601. 3-Amino-Isobutyrate Transport, Proton Symport (MAR11646)
   H+ [extracellular] + L-3-amino-isobutanoate [extracellular] <=> H+ [cytosol] + L-3-amino-isobutanoate [cytosol]
   Evidence: PMID 21501141, 15058382, 18195088

1602. MAR08120
   pentaglutamyl-folate(THF) [mitochondria] => pentaglutamyl-folate(THF) [cytosol]

1603. MAR08119
   pentaglutamyl-folate(THF) [cytosol] => pentaglutamyl-folate(THF) [lysosome]

1604. MAR08122
   hexaglutamyl-folate(DHF) [mitochondria] => hexaglutamyl-folate(DHF) [cytosol]

1605. MAR08121
   hexaglutamyl-folate(DHF) [cytosol] => hexaglutamyl-folate(DHF) [lysosome]

1606. MAR08124
   hexaglutamyl-folate(THF) [mitochondria] => hexaglutamyl-folate(THF) [cytosol]

1607. MAR08123
   hexaglutamyl-folate(THF) [cytosol] => hexaglutamyl-folate(THF) [lysosome]

1608. MAR08126
   heptaglutamyl-folate(DHF) [mitochondria] => heptaglutamyl-folate(DHF) [cytosol]

1609. MAR08125
   heptaglutamyl-folate(DHF) [cytosol] => heptaglutamyl-folate(DHF) [lysosome]

1610. MAR08128
   heptaglutamyl-folate(THF) [mitochondria] => heptaglutamyl-folate(THF) [cytosol]

1611. MAR08127
   heptaglutamyl-folate(THF) [cytosol] => heptaglutamyl-folate(THF) [lysosome]

1612. MAR08356
   acetaldehyde [cytosol] <=> acetaldehyde [mitochondria]

1613. MAR08411
   O2- [cytosol] <=> O2- [mitochondria]

1614. MAR08505
   lactaldehyde [cytosol] <=> lactaldehyde [mitochondria]

1615. MAR08510
   (R)-S-lactoylglutathione [cytosol] <=> (R)-S-lactoylglutathione [mitochondria]

1616. MAR08562
   indole-3-acetaldehyde [cytosol] <=> indole-3-acetaldehyde [mitochondria]

1617. MAR08614
   cob(II)alamin [cytosol] => cob(II)alamin [mitochondria]
   Genes: V3C99_012774

1618. MAR08627
   N-acetyl-L-aspartate [mitochondria] => N-acetyl-L-aspartate [cytosol]

1619. Transport of N-Acetyl-L-Aspartate (MAR10390)
   3 Na+ [cytosol] + N-acetyl-L-aspartate [cytosol] <=> 3 Na+ [extracellular] + N-acetyl-L-aspartate [extracellular]
   Evidence: PMID 15836629

1620. MAR08655
   calcitroic acid [mitochondria] => calcitroic acid [cytosol]

1621. MAR08656
   calcitroic acid [cytosol] => calcitroic acid [extracellular]

1622. MAR08680
   corticosterone [cytosol] <=> corticosterone [mitochondria]

1623. MAR08731
   sarcosine [cytosol] <=> sarcosine [mitochondria]

1624. MAR08776
   hydroxypyruvate [cytosol] <=> hydroxypyruvate [mitochondria]

1625. MAR08785
   imidazole-4-acetaldehyde [cytosol] <=> imidazole-4-acetaldehyde [mitochondria]

1626. MAR08848
   thiocyanate [mitochondria] => thiocyanate [cytosol]

1627. MAR06514
   thiocyanate [cytosol] <=> thiocyanate [extracellular]

1628. MAR08890
   betaine [cytosol] <=> betaine [mitochondria]

1629. MAR09174
   itaconate [cytosol] <=> itaconate [mitochondria]

1630. MAR09194
   agmatine [cytosol] <=> agmatine [mitochondria]

1631. MAR09675
   glycolate [mitochondria] <=> glycolate [cytosol]

1632. MAR07705
   glycolate [cytosol] => glycolate [peroxisome]

1633. Diffusion of Glycolate (MAR10360)
   glycolate [cytosol] <=> glycolate [extracellular]

1634. MAR09676
   indoleacetate [mitochondria] <=> indoleacetate [cytosol]

1635. Transport of Indole-3-Acetate (MAR10378)
   indoleacetate [cytosol] <=> indoleacetate [extracellular]

1636. MAR09677
   L-1-pyrroline-3-hydroxy-5-carboxylate [mitochondria] <=> L-1-pyrroline-3-hydroxy-5-carboxylate [cytosol]

1637. MAR09014
   GSH [cytosol] => GSH [peroxisome]

1638. MAR00707
   GO3P [peroxisome] => GO3P [cytosol]
   Evidence: PMID 11275267

1639. MAR01104
   leukotriene B4 [cytosol] <=> leukotriene B4 [peroxisome]

1640. MAR01135
   20-COOH-LTB4 [cytosol] <=> 20-COOH-LTB4 [peroxisome]

1641. MAR01144
   5-oxo-6-trans-LTB4 [cytosol] <=> 5-oxo-6-trans-LTB4 [peroxisome]

1642. MAR01172
   3-oxo-10(R)-hydroxy-octadeca-(6E,8E,12Z)-trienoate [cytosol] <=> 3-oxo-10(R)-hydroxy-octadeca-(6E,8E,12Z)-trienoate [peroxisome]

1643. MAR01188
   5-oxo-(6E)-12-epi-LTB4 [cytosol] <=> 5-oxo-(6E)-12-epi-LTB4 [peroxisome]

1644. MAR01214
   3-oxo-10(S)-hydroxy-octadeca-(6E,8E,12Z)-trienoate [cytosol] <=> 3-oxo-10(S)-hydroxy-octadeca-(6E,8E,12Z)-trienoate [peroxisome]

1645. MAR01242
   20-COOH-10,11-dihydro-LTB4 [cytosol] <=> 20-COOH-10,11-dihydro-LTB4 [peroxisome]

1646. MAR01268
   10,11-dihydro-LTB4-CoA [cytosol] => 10,11-dihydro-LTB4-CoA [peroxisome]

1647. MAR01283
   10,11-dihydro-12-epi-LTB4 [cytosol] <=> 10,11-dihydro-12-epi-LTB4 [peroxisome]

1648. MAR01286
   leukotriene E4 [cytosol] => leukotriene E4 [peroxisome]

1649. MAR02067
   estrone-2,3-quinone [cytosol] <=> estrone-2,3-quinone [peroxisome]

1650. MAR02082
   estrone-3,4-quinone [cytosol] <=> estrone-3,4-quinone [peroxisome]

1651. MAR02093
   17beta-estradiol-3,4-quinone [cytosol] <=> 17beta-estradiol-3,4-quinone [peroxisome]

1652. MAR02104
   17beta-estradiol-2,3-quinone [cytosol] <=> 17beta-estradiol-2,3-quinone [peroxisome]

1653. MAR02407
   (6Z,9Z,12Z,15Z,18Z)-tetracosapentaenoyl-CoA [cytosol] <=> (6Z,9Z,12Z,15Z,18Z)-tetracosapentaenoyl-CoA [peroxisome]
   Genes: V3C99_010006

1654. MAR02509
   (6Z,9Z,12Z,15Z,18Z,21Z)-tetracosahexaenoyl-CoA [cytosol] <=> (6Z,9Z,12Z,15Z,18Z,21Z)-tetracosahexaenoyl-CoA [peroxisome]
   Genes: V3C99_010006

1655. MAR02547
   5-oxo-EPE [cytosol] <=> 5-oxo-EPE [peroxisome]

1656. MAR03008
   ATP [cytosol] + H2O [cytosol] + propanoyl-CoA [cytosol] => ADP [cytosol] + H+ [cytosol] + Pi [cytosol] + propanoyl-CoA [peroxisome]
   Genes: V3C99_002769 or V3C99_004355 or V3C99_006806 or V3C99_010006 or V3C99_015025
   Evidence: PMID 18619829

1657. MAR05362
   propanoyl-CoA [cytosol] <=> propanoyl-CoA [peroxisome]

1658. MAR03011
   ATP [cytosol] + H2O [cytosol] + palmitoyl-CoA [cytosol] => ADP [cytosol] + H+ [cytosol] + palmitoyl-CoA [peroxisome] + Pi [cytosol]
   Genes: V3C99_002769 or V3C99_004355 or V3C99_006806 or V3C99_010006 or V3C99_015025
   Evidence: PMID 18619829

1659. Fatty Acid Intracellular Transport (MAR01633)
   palmitoyl-CoA [cytosol] <=> palmitoyl-CoA [peroxisome]

1660. MAR03013
   ATP [cytosol] + H2O [cytosol] + linoleoyl-CoA [cytosol] => ADP [cytosol] + H+ [cytosol] + linoleoyl-CoA [peroxisome] + Pi [cytosol]
   Genes: V3C99_002769 or V3C99_004355 or V3C99_006806 or V3C99_010006 or V3C99_015025
   Evidence: PMID 18619829

1661. MAR03017
   (13Z)-eicosenoyl-CoA [cytosol] + ATP [cytosol] + H2O [cytosol] => (13Z)-eicosenoyl-CoA [peroxisome] + ADP [cytosol] + H+ [cytosol] + Pi [cytosol]
   Genes: V3C99_002769 or V3C99_004355 or V3C99_006806 or V3C99_010006 or V3C99_015025
   Evidence: PMID 18619829

1662. MAR03018
   tricosanoyl-CoA [cytosol] <=> tricosanoyl-CoA [peroxisome]
   Genes: V3C99_010006

1663. MAR03020
   (15Z)-tetracosenoyl-CoA [cytosol] => (15Z)-tetracosenoyl-CoA [peroxisome]
   Genes: V3C99_010006

1664. MAR03021
   12,15,18,21-tetracosatetraenoyl-CoA [cytosol] <=> 12,15,18,21-tetracosatetraenoyl-CoA [peroxisome]
   Genes: V3C99_010006

1665. MAR03022
   hexacosanoyl-CoA [cytosol] <=> hexacosanoyl-CoA [peroxisome]
   Genes: V3C99_010006
   Evidence: PMID 18757502

1666. MAR03023
   hexacosenoyl-CoA [cytosol] => hexacosenoyl-CoA [peroxisome]
   Genes: V3C99_010006

1667. MAR03024
   (9Z,12Z,15Z,18Z,21Z)-tetracosapentaenoyl-CoA [cytosol] <=> (9Z,12Z,15Z,18Z,21Z)-tetracosapentaenoyl-CoA [peroxisome]
   Genes: V3C99_010006

1668. MAR03025
   (9Z,12Z,15Z,18Z)-tetracosatetraenoyl-CoA [cytosol] <=> (9Z,12Z,15Z,18Z)-tetracosatetraenoyl-CoA [peroxisome]
   Genes: V3C99_010006

1669. MAR03850
   sarcosine [cytosol] <=> sarcosine [peroxisome]

1670. MAR03947
   H2O2 [cytosol] <=> H2O2 [peroxisome]

1671. MAR04469
   hydroxypyruvate [cytosol] <=> hydroxypyruvate [peroxisome]

1672. MAR04890
   H2O [cytosol] <=> H2O [peroxisome]
   Evidence: PMID 3888072, 4684694

1673. MAR04900
   O2 [cytosol] <=> O2 [peroxisome]

1674. ATP:ADP phosphatransferase (MAR04908)
   ADP [cytosol] + ATP [peroxisome] <=> ADP [peroxisome] + ATP [cytosol]
   Genes: V3C99_003714 or V3C99_006384
   Evidence: PMID 1459, 18406340, 8132483, 14598172

1675. MAR04924
   CO2 [cytosol] <=> CO2 [peroxisome]
   Evidence: PMID 3888072, 911815

1676. MAR04945
   formyl-CoA [cytosol] <=> formyl-CoA [peroxisome]
   Evidence: PMID 11300510, 16171773, 18288723, 3768436, 911815

1677. MAR05344
   H+ [cytosol] + Pi [cytosol] <=> H+ [peroxisome] + Pi [peroxisome]
   Evidence: PMID 8691743

1678. MAR05346
   PPi [cytosol] <=> PPi [peroxisome]
   Evidence: PMID 3031070, 6253473

1679. MAR05453
   Na+ [cytosol] <=> Na+ [peroxisome]

1680. MAR06937
   spermidine [cytosol] <=> spermidine [peroxisome]

1681. MAR07590
   acylglycerone-phosphate [cytosol] <=> acylglycerone-phosphate [peroxisome]

1682. MAR07596
   alkyl-glycerone-3-phosphate [cytosol] <=> alkyl-glycerone-3-phosphate [peroxisome]

1683. MAR07707
   glyoxalate [cytosol] <=> glyoxalate [peroxisome]

1684. MAR07777
   NADP+ [peroxisome] => NADP+ [cytosol]

1685. MAR07779
   NADPH [cytosol] => NADPH [peroxisome]

1686. MAR08020
   1-piperideine-6-carboxylate [cytosol] <=> 1-piperideine-6-carboxylate [peroxisome]

1687. MAR08359
   acetaldehyde [cytosol] <=> acetaldehyde [peroxisome]

1688. MAR08414
   O2- [cytosol] <=> O2- [peroxisome]

1689. MAR08756
   ethanol [cytosol] <=> ethanol [peroxisome]

1690. MAR08860
   urate [peroxisome] => urate [cytosol]

1691. MAR08926
   NH3 [cytosol] <=> NH3 [peroxisome]

1692. MAR09181
   D-arginine [cytosol] <=> D-arginine [peroxisome]

1693. MAR09680
   OAA [peroxisome] <=> OAA [cytosol]

1694. Transport of Oxaloacetate, Proton Symport (MAR10392)
   H+ [cytosol] + OAA [cytosol] <=> H+ [extracellular] + OAA [extracellular]
   Evidence: PMID 10722937

1695. MAR09017
   NADPH [cytosol] => NADPH [nucleus]

1696. MAR01089
   leukotriene E4 [cytosol] <=> leukotriene E4 [nucleus]

1697. MAR01090
   acetyl-CoA [cytosol] <=> acetyl-CoA [nucleus]

1698. MAR01094
   leukotriene A4 [cytosol] <=> leukotriene A4 [nucleus]

1699. MAR01095
   H+ [cytosol] <=> H+ [nucleus]

1700. MAR04274
   deamido-NAD [cytosol] <=> deamido-NAD [nucleus]

1701. MAR04277
   NH3 [cytosol] <=> NH3 [nucleus]

1702. MAR04535
   CMP-N-acetylneuraminate [cytosol] <=> CMP-N-acetylneuraminate [nucleus]
   Genes: V3C99_002592

1703. MAR04538
   4alpha-hydroxytetrahydrobiopterin [cytosol] <=> 4alpha-hydroxytetrahydrobiopterin [nucleus]

1704. MAR04893
   H2O [cytosol] <=> H2O [nucleus]

1705. MAR04904
   O2 [cytosol] <=> O2 [nucleus]

1706. MAR04916
   CoA [cytosol] <=> CoA [nucleus]
   Evidence: PMID 14598172

1707. MAR05422
   PPi [cytosol] <=> PPi [nucleus]

1708. MAR05423
   CTP [cytosol] <=> CTP [nucleus]

1709. MAR06617
   thioredoxin [cytosol] <=> thioredoxin [nucleus]

1710. MAR06619
   oxidized thioredoxin [cytosol] <=> oxidized thioredoxin [nucleus]

1711. MAR07653
   5-pp-inspP5 [cytosol] <=> 5-pp-inspP5 [nucleus]

1712. MAR07664
   biocytin [cytosol] <=> biocytin [nucleus]

1713. MAR07712
   AMP [cytosol] <=> AMP [nucleus]

1714. MAR07763
   H2O2 [cytosol] <=> H2O2 [nucleus]

1715. MAR07764
   Pi [cytosol] <=> Pi [nucleus]

1716. MAR07765
   SAM [cytosol] <=> SAM [nucleus]

1717. MAR07767
   SAH [cytosol] <=> SAH [nucleus]

1718. MAR07773
   NAD+ [cytosol] <=> NAD+ [nucleus]

1719. MAR07786
   ATP [cytosol] <=> ATP [nucleus]

1720. MAR07792
   GTP [cytosol] <=> GTP [nucleus]

1721. MAR07795
   ITP [cytosol] <=> ITP [nucleus]

1722. MAR07796
   UTP [cytosol] <=> UTP [nucleus]
   Genes: (V3C99_002289 and V3C99_004110 and V3C99_011766 and V3C99_014290) or V3C99_003155 or V3C99_005844 or V3C99_006563 or V3C99_009242 or V3C99_010182 or V3C99_012661

1723. MAR07855
   dITP [cytosol] <=> dITP [nucleus]

1724. MAR07857
   dTTP [cytosol] <=> dTTP [nucleus]

1725. MAR07860
   dCTP [cytosol] <=> dCTP [nucleus]

1726. MAR07861
   dATP [cytosol] <=> dATP [nucleus]

1727. MAR07862
   dGTP [cytosol] <=> dGTP [nucleus]

1728. MAR07877
   dIDP [cytosol] <=> dIDP [nucleus]

1729. MAR08028
   [protein]-N6,N6,N6-trimethyl-L-lysine [nucleus] => [protein]-N6,N6,N6-trimethyl-L-lysine [endoplasmic reticulum]

1730. MAR08082
   cGMP [cytosol] <=> cGMP [nucleus]

1731. MAR08412
   O2- [cytosol] <=> O2- [nucleus]

1732. MAR08789
   nicotinamide D-ribonucleotide [cytosol] <=> nicotinamide D-ribonucleotide [nucleus]

1733. MAR08828
   PI pool [cytosol] <=> PI pool [nucleus]

1734. MAR08837
   phosphatidylinositol-4,5-bisphosphate [cytosol] <=> phosphatidylinositol-4,5-bisphosphate [nucleus]

1735. MAR08838
   1-phosphatidyl-1D-myo-inositol-4-phosphate [cytosol] <=> 1-phosphatidyl-1D-myo-inositol-4-phosphate [nucleus]

1736. MAR08839
   1D-myo-inositol-1,3,4,5,6-pentakisphosphate [cytosol] <=> 1D-myo-inositol-1,3,4,5,6-pentakisphosphate [nucleus]

1737. MAR08840
   1D-myo-inositol-1,3,4,6-tetrakisphosphate [cytosol] <=> 1D-myo-inositol-1,3,4,6-tetrakisphosphate [nucleus]

1738. MAR08841
   1D-myo-inositol-1,4-bisphosphate [cytosol] <=> 1D-myo-inositol-1,4-bisphosphate [nucleus]

1739. MAR08843
   myo-inositol-hexakisphosphate [cytosol] <=> myo-inositol-hexakisphosphate [nucleus]

1740. MAR08844
   1D-myo-inositol-bisdiphosphate-tetrakisphosphate [cytosol] <=> 1D-myo-inositol-bisdiphosphate-tetrakisphosphate [nucleus]

1741. MAR08845
   triphosphate [cytosol] <=> triphosphate [nucleus]

1742. MAR08909
   IDP [cytosol] <=> IDP [nucleus]

1743. MAR09673
   tetrahydrobiopterin [nucleus] <=> tetrahydrobiopterin [cytosol]

1744. Transport of 5,6,7,8-Tetrahydrobiopterin (MAR10489)
   tetrahydrobiopterin [cytosol] <=> tetrahydrobiopterin [extracellular]
   Evidence: PMID 24870542

1745. MAR09674
   1,2-diacylglycerol-LD-TAG pool [nucleus] => 1,2-diacylglycerol-LD-TAG pool [cytosol]

1746. Diacylglycerol Transport (MAR00142), EC 2.7.1.107
   1,2-diacylglycerol-LD-TAG pool [extracellular] <=> 1,2-diacylglycerol-LD-TAG pool [cytosol]

1747. MAR08638
   se-adenosylselenomethionine [cytosol] <=> se-adenosylselenomethionine [nucleus]

1748. MAR08642
   se-adenosyl-L-selenohomocysteine [cytosol] <=> se-adenosyl-L-selenohomocysteine [nucleus]

1749. MAR04314
   D-glucitol [cytosol] <=> D-glucitol [lysosome]
   Genes: V3C99_002839 or V3C99_009340 or V3C99_010290 or V3C99_013504 or V3C99_016837

1750. MAR09016
   NADPH [cytosol] => NADPH [lysosome]

1751. MAR09018
   ADP [cytosol] => ADP [lysosome]

1752. MAR00791
   D-galactosyl-N-acylsphingosine [cytosol] <=> D-galactosyl-N-acylsphingosine [lysosome]

1753. MAR00796
   SM pool [cytosol] <=> SM pool [lysosome]

1754. MAR05249
   SM pool [lysosome] => SM pool [endoplasmic reticulum]

1755. MAR00771
   SM pool [cytosol] <=> SM pool [endoplasmic reticulum]

1756. MAR00798
   sphingosine [cytosol] <=> sphingosine [lysosome]

1757. MAR00802
   globotriaosylceramide [cytosol] <=> globotriaosylceramide [lysosome]

1758. MAR00831
   GM1 [cytosol] <=> GM1 [lysosome]

1759. MAR00913
   psychosine [cytosol] <=> psychosine [lysosome]

1760. MAR00929
   PAPS [cytosol] <=> PAPS [lysosome]

1761. MAR02040
   estrone [cytosol] <=> estrone [lysosome]

1762. MAR02087
   4-hydroxy-17beta-estradiol [cytosol] <=> 4-hydroxy-17beta-estradiol [lysosome]

1763. MAR02090
   17beta-estradiol-3,4-semiquinone [cytosol] <=> 17beta-estradiol-3,4-semiquinone [lysosome]

1764. MAR02101
   17beta-estradiol-2,3-semiquinone [cytosol] <=> 17beta-estradiol-2,3-semiquinone [lysosome]

1765. MAR03987
   chitobiose [extracellular] => chitobiose [lysosome]
   Evidence: PMID 17267599

1766. MAR04887
   H2O [cytosol] => H2O [lysosome]
   Evidence: PMID 3888072, 4684694

1767. MAR04903
   O2 [cytosol] <=> O2 [lysosome]

1768. ATP:ADP phosphatransferase (MAR04907)
   ADP [lysosome] + ATP [cytosol] => ADP [cytosol] + ATP [lysosome]
   Genes: V3C99_003714 or V3C99_006384
   Evidence: PMID 1459, 18406340, 8132483, 14598172

1769. MAR04962
   N-acetylglucosamine [lysosome] => N-acetylglucosamine [cytosol]
   Evidence: PMID 3988731, 6706970, 7050120

1770. MAR04960
   N-acetylglucosamine [cytosol] <=> N-acetylglucosamine [endoplasmic reticulum]
   Evidence: PMID 3988731, 6706970, 7050120

1771. MAR04961
   N-acetylglucosamine [lysosome] <=> N-acetylglucosamine [endoplasmic reticulum]
   Evidence: PMID 3988731, 6706970, 7050120

1772. MAR05047
   Pi [lysosome] => Pi [cytosol]
   Genes: V3C99_009828
   Evidence: PMID 8691743

1773. MAR05048
   arginine [lysosome] => arginine [cytosol]
   Genes: V3C99_000117
   Evidence: PMID 17466261, 7718542, 10049700, 10072483, 10391915, 10574970, 11004451, 11311135, 11389679, 11557028, 11564694, 11742812, 11827462, 12117417, 12824232, 14574404, 14770310, 7690540, 9751058, 9759917, 12883891, 16288981, 1904693, 4424190, 6432599, 9868191, 15465786, 16082501

1774. MAR05049
   asparagine [lysosome] => asparagine [cytosol]
   Genes: V3C99_000117
   Evidence: PMID 11452978

1775. MAR05050
   aspartate [lysosome] => aspartate [cytosol]
   Genes: V3C99_000117

1776. MAR05051
   cysteine [lysosome] => cysteine [cytosol]
   Genes: V3C99_000117
   Evidence: PMID 911815

1777. MAR05052
   glutamine [lysosome] => glutamine [cytosol]
   Genes: V3C99_000117
   Evidence: PMID 11311135, 11742806, 15280038, 16785209, 9829974

1778. MAR05053
   glycine [lysosome] => glycine [cytosol]
   Genes: V3C99_000117
   Evidence: PMID 16171773, 911815

1779. MAR05054
   histidine [lysosome] => histidine [cytosol]
   Genes: V3C99_000117
   Evidence: PMID 14770310, 11004451, 15465786, 16082501, 17466261, 7718542, 10049700, 10072483, 10391915, 10574970, 11311135, 11389679, 11557028, 11564694, 11742812, 11827462, 12117417, 12824232, 14574404, 7690540, 9751058, 9759917, 12883891, 16288981, 1904693, 4424190, 6432599, 9868191

1780. MAR05055
   leucine [lysosome] => leucine [cytosol]
   Genes: V3C99_000117
   Evidence: PMID 911815, 12930836, 16288981

1781. MAR05056
   lysine [lysosome] => lysine [cytosol]
   Genes: V3C99_000117
   Evidence: PMID 17466261, 7718542, 10049700, 10072483, 10391915, 10574970, 11004451, 11311135, 11389679, 11557028, 11564694, 11742812, 11827462, 12117417, 12824232, 14574404, 14770310, 7690540, 9751058, 9759917, 12883891, 16288981, 1904693, 4424190, 6432599, 9868191, 15465786, 16082501

1782. MAR05057
   methionine [lysosome] => methionine [cytosol]
   Genes: V3C99_000117
   Evidence: PMID 12930836, 16288981, 911815, 10049700, 10574970, 11389679, 11557028, 11564694, 12824232, 14574404

1783. MAR05058
   phenylalanine [lysosome] => phenylalanine [cytosol]
   Genes: V3C99_000117
   Evidence: PMID 10049700, 10574970, 11389679, 11557028, 11564694, 12824232, 14574404

1784. MAR05059
   proline [lysosome] => proline [cytosol]
   Genes: V3C99_000117
   Evidence: PMID 11004451, 911815

1785. MAR05060
   serine [lysosome] => serine [cytosol]
   Genes: V3C99_000117
   Evidence: PMID 11004451, 911815

1786. MAR05061
   tryptophan [lysosome] => tryptophan [cytosol]
   Genes: V3C99_000117

1787. MAR05062
   tyrosine [lysosome] => tyrosine [cytosol]
   Genes: V3C99_000117
   Evidence: PMID 12930836, 16288981, 911815, 10049700, 10574970, 11389679, 11557028, 11564694, 12824232, 14574404

1788. MAR05063
   valine [lysosome] => valine [cytosol]
   Genes: V3C99_000117

1789. MAR05064
   alanine [lysosome] => alanine [cytosol]
   Genes: V3C99_000117
   Evidence: PMID 4684694, 911815

1790. MAR05065
   isoleucine [lysosome] => isoleucine [cytosol]
   Genes: V3C99_000117
   Evidence: PMID 11004451, 11078698, 11311135, 11742806, 16785209, 911815

1791. MAR05066
   threonine [lysosome] => threonine [cytosol]
   Genes: V3C99_000117
   Evidence: PMID 911815

1792. MAR05067
   glutamate [lysosome] => glutamate [cytosol]
   Genes: V3C99_000117

1793. MAR05226
   GM2A [cytosol] => GM2A [lysosome]

1794. MAR05228
   apocytochrome-C [cytosol] => apocytochrome-C [lysosome]

1795. MAR05230
   LPL [cytosol] => LPL [lysosome]

1796. MAR07199
   [protein]-L-serine [cytosol] <=> [protein]-L-serine [lysosome]

1797. MAR07198
   [protein]-L-serine [lysosome] <=> [protein]-L-serine [endoplasmic reticulum]

1798. MAR07432
   [protein]-L-serine [Golgi apparatus] <=> [protein]-L-serine [lysosome]

1799. MAR07252
   D-xylose [lysosome] => D-xylose [cytosol]

1800. MAR08867
   D-xylose [cytosol] <=> D-xylose [extracellular]
   Genes: V3C99_013639 or V3C99_013640 or V3C99_013641

1801. MAR07283
   [protein]-L-asparagine [cytosol] <=> [protein]-L-asparagine [lysosome]

1802. MAR07284
   [protein]-L-asparagine [lysosome] <=> [protein]-L-asparagine [endoplasmic reticulum]

1803. MAR07430
   mannose [lysosome] => mannose [cytosol]

1804. MAR04973
   mannose [cytosol] <=> mannose [extracellular]
   Genes: V3C99_013639 or V3C99_013640 or V3C99_013641
   Evidence: PMID 12750891

1805. MAR07470
   UDP-N-acetyl-D-galactosamine [cytosol] <=> UDP-N-acetyl-D-galactosamine [lysosome]

1806. MAR07500
   chondroitin sulfate A (GalNAc4S-GlcA) proteoglycan [extracellular] => chondroitin sulfate A (GalNAc4S-GlcA) proteoglycan [lysosome]

1807. MAR07570
   hyaluronate [extracellular] => hyaluronate [lysosome]

1808. MAR07710
   adenine [cytosol] <=> adenine [lysosome]
   Genes: V3C99_006581 or V3C99_006620 or V3C99_008875 or V3C99_017588 or V3C99_018903

1809. MAR07711
   AMP [cytosol] <=> AMP [lysosome]

1810. MAR07720
   CMP [cytosol] <=> CMP [lysosome]

1811. MAR07724
   dTMP [cytosol] <=> dTMP [lysosome]

1812. MAR07730
   CoA [cytosol] <=> CoA [lysosome]

1813. MAR07732
   dephospho-CoA [cytosol] <=> dephospho-CoA [lysosome]

1814. MAR07762
   H2O2 [cytosol] <=> H2O2 [lysosome]

1815. MAR07799
   ATP [cytosol] + 3 H+ [cytosol] + H2O [cytosol] => ADP [cytosol] + 4 H+ [lysosome] + Pi [cytosol]
   Genes: V3C99_000311 or V3C99_000312 or V3C99_000789 or V3C99_001118 or V3C99_004289 or V3C99_006957 or V3C99_009670 or V3C99_011683

1816. MAR07907
   de-Fuc form of PA6 [extracellular] => de-Fuc form of PA6 [lysosome]

1817. MAR07927
   10-formyl-THF [cytosol] <=> 10-formyl-THF [lysosome]

1818. MAR08118
   pentaglutamyl-folate(DHF) [cytosol] => pentaglutamyl-folate(DHF) [lysosome]

1819. MAR08131
   dihydrofolate [cytosol] <=> dihydrofolate [lysosome]

1820. MAR08134
   THF [cytosol] <=> THF [lysosome]

1821. MAR08196
   beta-GalNAc-globoside [cytosol] <=> beta-GalNAc-globoside [lysosome]

1822. MAR08200
   alpha-GalNAc-globoside [cytosol] <=> alpha-GalNAc-globoside [lysosome]

1823. MAR08203
   globoside [cytosol] <=> globoside [lysosome]

1824. MAR08208
   sulfatide galactocerebroside [cytosol] <=> sulfatide galactocerebroside [lysosome]

1825. MAR08216
   digalactosylceramide [cytosol] <=> digalactosylceramide [lysosome]

1826. MAR08370
   N-acetylgalactosamine [lysosome] => N-acetylgalactosamine [cytosol]

1827. MAR08193
   N-acetylgalactosamine [cytosol] <=> N-acetylgalactosamine [Golgi apparatus]

1828. N-Acetylgalactosamine Export (MAR11322)
   N-acetylgalactosamine [cytosol] => N-acetylgalactosamine [extracellular]
   Evidence: PMID 25901891

1829. MAR08491
   dAMP [cytosol] <=> dAMP [lysosome]

1830. MAR08588
   maltose [cytosol] <=> maltose [lysosome]

1831. MAR08590
   maltotriose [cytosol] <=> maltotriose [lysosome]

1832. MAR08753
   methanol [cytosol] <=> methanol [lysosome]

1833. MAR08765
   galactose [lysosome] => galactose [cytosol]

1834. MAR04858
   galactose [cytosol] <=> galactose [extracellular]
   Genes: V3C99_013639 or V3C99_013640 or V3C99_013641
   Evidence: PMID 11780753, 11882499, 12750891, 16669350, 1701966, 3399500

1835. MAR08858
   UDP [cytosol] <=> UDP [lysosome]

1836. MAR08875
   6-deoxy-L-galactose [lysosome] => 6-deoxy-L-galactose [cytosol]

1837. MAR08885
   glucose [lysosome] => glucose [cytosol]

1838. MAR05029
   glucose [cytosol] <=> glucose [extracellular]
   Genes: V3C99_013639 or V3C99_013640 or V3C99_013641
   Evidence: PMID 11780753, 11780754, 11882499, 16314530, 16669350, 9770484

1839. MAR05450
   glucose [extracellular] + Na+ [extracellular] => glucose [cytosol] + Na+ [cytosol]
   Genes: V3C99_009171
   Evidence: PMID 12748858

1840. MAR07675
   glucose [cytosol] <=> glucose [Golgi apparatus]
   Genes: V3C99_013639 or V3C99_013640 or V3C99_013641

1841. MAR05027
   glucose [cytosol] <=> glucose [endoplasmic reticulum]
   Genes: V3C99_013639 or V3C99_013640 or V3C99_013641
   Evidence: PMID 11780753, 11780754, 11882499, 16314530, 16669350, 9770484

1842. Glucose Transport via Membrane Vesicle (MAR01377), EC 3.2.1.31
   glucose [endoplasmic reticulum] => glucose [extracellular]
   Evidence: PMID 11882499

1843. MAR08908
   H+ [cytosol] + L-iduronic acid [cytosol] <=> H+ [lysosome] + L-iduronic acid [lysosome]
   Genes: V3C99_017521

1844. MAR09672
   fatty acid pool [lysosome] => fatty acid pool [cytosol]

1845. MAR08720
   fatty acid pool [cytosol] => fatty acid pool [extracellular]

1846. fatty acid pool transport (Cytosol to Peroxisome) (MAR10039)
   fatty acid pool [cytosol] <=> fatty acid pool [peroxisome]

1847. MAR00612
   CDP-diacylglycerol-LD-PI pool [lysosome] => CDP-diacylglycerol-LD-PI pool [endoplasmic reticulum]

1848. MAR03597
   cholesterol-ester pool [lysosome] => cholesterol-ester pool [endoplasmic reticulum]

1849. MAR00020
   cholesterol-ester pool [cytosol] <=> cholesterol-ester pool [endoplasmic reticulum]

1850. MAR05248
   TAG-LD pool [lysosome] => TAG-LD pool [endoplasmic reticulum]
   Evidence: PMID 10856719

1851. MAR00664
   TAG-LD pool [cytosol] <=> TAG-LD pool [endoplasmic reticulum]
   Genes: V3C99_000186
   Evidence: PMID 10856719

1852. MAR05250
   PI pool [lysosome] => PI pool [endoplasmic reticulum]

1853. MAR00467
   PI pool [cytosol] <=> PI pool [endoplasmic reticulum]

1854. MAR05251
   PC-LD pool [lysosome] => PC-LD pool [endoplasmic reticulum]

1855. MAR05252
   PE-LD pool [lysosome] => PE-LD pool [endoplasmic reticulum]

1856. MAR05253
   PS-LD pool [lysosome] => PS-LD pool [endoplasmic reticulum]

1857. MAR00466
   PS-LD pool [cytosol] <=> PS-LD pool [endoplasmic reticulum]

1858. MAR05255
   2-lysolecithin pool [lysosome] => 2-lysolecithin pool [endoplasmic reticulum]

1859. MAR00462
   2-lysolecithin pool [cytosol] <=> 2-lysolecithin pool [endoplasmic reticulum]

1860. MAR09738
   (10Z)-heptadecenoic acid [lysosome] => (10Z)-heptadecenoic acid [cytosol]

1861. MAR09739
   (11Z,14Z)-eicosadienoic acid [lysosome] => (11Z,14Z)-eicosadienoic acid [cytosol]

1862. MAR09740
   (11Z,14Z,17Z)-eicosatrienoic acid [lysosome] => (11Z,14Z,17Z)-eicosatrienoic acid [cytosol]

1863. MAR09741
   (13Z)-eicosenoic acid [lysosome] => (13Z)-eicosenoic acid [cytosol]

1864. MAR09742
   (13Z)-octadecenoic acid [lysosome] => (13Z)-octadecenoic acid [cytosol]

1865. MAR09743
   (13Z,16Z)-docosadienoic acid [lysosome] => (13Z,16Z)-docosadienoic acid [cytosol]

1866. MAR09744
   (4Z,7Z,10Z,13Z,16Z)-DPA [lysosome] => (4Z,7Z,10Z,13Z,16Z)-DPA [cytosol]

1867. MAR09745
   (6Z,9Z)-octadecadienoic acid [lysosome] => (6Z,9Z)-octadecadienoic acid [cytosol]

1868. MAR09746
   (6Z,9Z,12Z,15Z,18Z)-TPA [lysosome] => (6Z,9Z,12Z,15Z,18Z)-TPA [cytosol]

1869. MAR09747
   (6Z,9Z,12Z,15Z,18Z,21Z)-THA [lysosome] => (6Z,9Z,12Z,15Z,18Z,21Z)-THA [cytosol]

1870. MAR09748
   (7Z)-octadecenoic acid [lysosome] => (7Z)-octadecenoic acid [cytosol]

1871. MAR09749
   (7Z)-tetradecenoic acid [lysosome] => (7Z)-tetradecenoic acid [cytosol]

1872. MAR09750
   (9E)-tetradecenoic acid [lysosome] => (9E)-tetradecenoic acid [cytosol]

1873. MAR09751
   (9Z,12Z,15Z,18Z)-TTA [lysosome] => (9Z,12Z,15Z,18Z)-TTA [cytosol]

1874. MAR09752
   (9Z,12Z,15Z,18Z,21Z)-TPA [lysosome] => (9Z,12Z,15Z,18Z,21Z)-TPA [cytosol]

1875. MAR09753
   10,13,16,19-docosatetraenoic acid [lysosome] => 10,13,16,19-docosatetraenoic acid [cytosol]

1876. MAR09754
   10,13,16-docosatriynoic acid [lysosome] => 10,13,16-docosatriynoic acid [cytosol]

1877. MAR09755
   12,15,18,21-tetracosatetraenoic acid [lysosome] => 12,15,18,21-tetracosatetraenoic acid [cytosol]

1878. MAR09756
   13,16,19-docosatrienoic acid [lysosome] => 13,16,19-docosatrienoic acid [cytosol]

1879. MAR09757
   7-palmitoleic acid [lysosome] => 7-palmitoleic acid [cytosol]

1880. MAR09758
   8,11-eicosadienoic acid [lysosome] => 8,11-eicosadienoic acid [cytosol]

1881. MAR09759
   9-eicosenoic acid [lysosome] => 9-eicosenoic acid [cytosol]

1882. MAR09760
   9-heptadecylenic acid [lysosome] => 9-heptadecylenic acid [cytosol]

1883. MAR09761
   adrenic acid [lysosome] => adrenic acid [cytosol]

1884. MAR09762
   arachidonate [lysosome] => arachidonate [cytosol]

1885. MAR00984
   arachidonate [cytosol] <=> arachidonate [nucleus]

1886. Intracellular Transport (MAR00078)
   arachidonate [cytosol] <=> arachidonate [endoplasmic reticulum]

1887. Utilized Transport (MAR02427)
   arachidonate [cytosol] + L-carnitine [endoplasmic reticulum] <=> arachidonate [endoplasmic reticulum] + L-carnitine [cytosol]
   Evidence: PMID 17466261

1888. MAR00158
   butyryl-CoA [mitochondria] + L-carnitine [cytosol] <=> butyryl-CoA [cytosol] + L-carnitine [mitochondria]
   Genes: V3C99_002824 or V3C99_004091 or V3C99_005399 or V3C99_007516 or V3C99_007688 or V3C99_008382 or V3C99_008408 or V3C99_008516 or V3C99_012647 or V3C99_013341 or V3C99_013935
   Evidence: PMID 14598172, 6361812, 8132483

1889. MAR00157
   butyryl-CoA [cytosol] => butyryl-CoA [mitochondria]

1890. Transport of Hexadecenoate (N-C16:1) via Carnitine Antiport, Mitochondrial (MAR11304), EC 2.7.1.91
   L-carnitine [mitochondria] + palmitolate [cytosol] <=> L-carnitine [cytosol] + palmitolate [mitochondria]
   Evidence: PMID 22041191

1891. MAR02590
   L-carnitine [cytosol] => L-carnitine [mitochondria]
   Genes: V3C99_009636
   Evidence: PMID 10460205, 1296165, 16288981, 17466261, 2199597, 6219439, 6361812, 8353366

1892. Facilitated Diffusion (MAR02278)
   L-carnitine [cytosol] + L-palmitoylcarnitine [peroxisome] <=> L-carnitine [peroxisome] + L-palmitoylcarnitine [cytosol]
   Evidence: PMID 14598172, 1735445, 18406340, 1988962, 2351134, 2355017, 6361812, 7892212, 8132483

1893. Esterification of Butyrylcoa to Butyrylcarnitine for Transport (MAR04678)
   butyryl-CoA + L-carnitine <=> CoA + O-butanoylcarnitine  (peroxisome)
   Genes: V3C99_013759
   Evidence: PMID 11356164, 15492013

1894. Transport of Bytyrylcarnitine from Peroxisomes (MAR04674)
   O-butanoylcarnitine [peroxisome] <=> O-butanoylcarnitine [cytosol]
   Genes: V3C99_009636
   Evidence: PMID 11257506

1895. Transport of Bytyrylcarnitine into Mitochondrial Matrix (MAR04677)
   O-butanoylcarnitine [cytosol] <=> O-butanoylcarnitine [mitochondria]
   Genes: V3C99_009636
   Evidence: PMID 11257506

1896. Transport of Butyryl Carnitine (MAR11257), EC 1.1.1.62
   O-butanoylcarnitine [extracellular] <=> O-butanoylcarnitine [cytosol]
   Evidence: PMID 19720082

1897. Esterification of Of Hexanoylcoa for Transport into Cytosol (MAR04722)
   hexanoyl-CoA + L-carnitine <=> CoA + Hexanoyl Carnitine  (peroxisome)
   Genes: V3C99_013759
   Evidence: PMID 15492013

1898. Transport of Hexanoylcarnitine into Cytosol (MAR04726)
   Hexanoyl Carnitine [peroxisome] <=> Hexanoyl Carnitine [cytosol]
   Genes: V3C99_009636
   Evidence: PMID 11257506

1899. Transport of Hexanoyl Carnitine (MAR11261)
   Hexanoyl Carnitine [extracellular] <=> Hexanoyl Carnitine [cytosol]
   Evidence: PMID 19720082

1900. Transport of L-Palmitoylcarnitine (MAR11276)
   L-palmitoylcarnitine [extracellular] <=> L-palmitoylcarnitine [cytosol]

1901. Facilitated Diffusion (MAR02279)
   L-carnitine [cytosol] + linoleic-carnitine [peroxisome] => L-carnitine [peroxisome] + linoleic-carnitine [cytosol]
   Evidence: PMID 14598172, 1735445, 18406340, 1988962, 2351134, 2355017, 6361812, 7892212, 8132483

1902. Transport of Linoleyl Carnitine, Sodium Symport (MAR09959), EC 3.1.1.4
   linoleic-carnitine [cytosol] + Na+ [cytosol] <=> Na+ [extracellular] + linoleic-carnitine [extracellular]

1903. Transport of Linoleyl Carnitine, Diffusion (MAR10383)
   linoleic-carnitine [cytosol] <=> linoleic-carnitine [extracellular]

1904. Facilitated Diffusion (MAR02280)
   L-carnitine [cytosol] + arachidonyl-carnitine [peroxisome] => arachidonyl-carnitine [cytosol] + L-carnitine [peroxisome]
   Evidence: PMID 14598172, 1735445, 18406340, 1988962, 2351134, 2355017, 6361812, 7892212, 8132483

1905. Utilized Transport (MAR02429)
   L-carnitine [endoplasmic reticulum] + palmitate [cytosol] <=> L-carnitine [cytosol] + palmitate [endoplasmic reticulum]
   Evidence: PMID 17466261

1906. Utilized Transport (MAR02431)
   L-carnitine [endoplasmic reticulum] + oleate [cytosol] <=> L-carnitine [cytosol] + oleate [endoplasmic reticulum]
   Evidence: PMID 17466261

1907. Utilized Transport (MAR02432)
   L-carnitine [endoplasmic reticulum] + stearidonic acid [cytosol] <=> L-carnitine [cytosol] + stearidonic acid [endoplasmic reticulum]
   Evidence: PMID 17466261

1908. Utilized Transport (MAR02471)
   L-carnitine [endoplasmic reticulum] + linoleate [cytosol] <=> L-carnitine [cytosol] + linoleate [endoplasmic reticulum]
   Evidence: PMID 17466261

1909. Utilized Transport (MAR02473)
   gamma-linolenate [endoplasmic reticulum] + L-carnitine [cytosol] => gamma-linolenate [cytosol] + L-carnitine [endoplasmic reticulum]
   Evidence: PMID 17466261

1910. Utilized Transport (MAR02476)
   L-carnitine [endoplasmic reticulum] + palmitolate [cytosol] <=> L-carnitine [cytosol] + palmitolate [endoplasmic reticulum]
   Evidence: PMID 17466261

1911. Utilized Transport (MAR02474)
   L-carnitine [cytosol] + linolenate [endoplasmic reticulum] => L-carnitine [endoplasmic reticulum] + linolenate [cytosol]
   Evidence: PMID 17466261

1912. Utilized Transport (MAR02477)
   dihomo-gamma-linolenate [endoplasmic reticulum] + L-carnitine [cytosol] => dihomo-gamma-linolenate [cytosol] + L-carnitine [endoplasmic reticulum]
   Evidence: PMID 17466261

1913. Transport of Hexadecenoate (N-C16:1) via Carnitine Antiport (MAR11303), EC 2.7.8.27
   L-carnitine [extracellular] + palmitolate [cytosol] <=> L-carnitine [cytosol] + palmitolate [extracellular]
   Evidence: PMID 22041191

1914. MAR00225
   palmitolate [extracellular] => palmitolate [cytosol]
   Genes: V3C99_005615 or V3C99_008969 or V3C99_009717
   Evidence: PMID 12856180, 12883891, 11023036, 1554704, 18021224, 4553030, 793184, 8725559, 8781017, 12739169

1915. Palmitate Er Export (MAR01435)
   palmitate [endoplasmic reticulum] => palmitate [cytosol]

1916. ATP-Binding Cassette (ABC) Tcdb:3.A.1.203.3 (MAR02425)
   ATP [cytosol] + H2O [cytosol] + palmitate [cytosol] => ADP [cytosol] + H+ [cytosol] + palmitate [peroxisome] + Pi [cytosol]
   Genes: V3C99_010006
   Evidence: PMID 18619829

1917. MAR09678
   palmitate [peroxisome] => palmitate [cytosol]

1918. ATP-Binding Cassette (ABC) Tcdb:3.A.1.203.3 (MAR02424)
   arachidonate [cytosol] + ATP [cytosol] + H2O [cytosol] => ADP [cytosol] + arachidonate [peroxisome] + H+ [cytosol] + Pi [cytosol]
   Genes: V3C99_010006
   Evidence: PMID 18619829

1919. MAR09763
   behenic acid [lysosome] => behenic acid [cytosol]

1920. MAR09764
   cerotic acid [lysosome] => cerotic acid [cytosol]

1921. MAR09765
   cis-cetoleic acid [lysosome] => cis-cetoleic acid [cytosol]

1922. MAR09766
   cis-erucic acid [lysosome] => cis-erucic acid [cytosol]

1923. MAR09767
   cis-gondoic acid [lysosome] => cis-gondoic acid [cytosol]

1924. MAR09768
   cis-vaccenic acid [lysosome] => cis-vaccenic acid [cytosol]

1925. MAR09769
   DHA [lysosome] => DHA [cytosol]

1926. MAR09770
   dihomo-gamma-linolenate [lysosome] => dihomo-gamma-linolenate [cytosol]

1927. MAR09771
   DPA [lysosome] => DPA [cytosol]